# CDK5R2
Organism: Homo sapiens
Identifier: Q13319
Protein name: Cyclin-dependent kinase 5 activator 2

Regulation collected from pathway and interaction resources:
CDK5 (Cyclin-dependent kinase 5) acts on CDK5R2 [HPRD, PhosphoPoint, RLIMS-P, Wang; PMID 10683146, 28077789]
CAMK2A (Calcium/calmodulin-dependent protein kinase type II subunit alpha) acts on CDK5R2 [HPRD, PhosphoPoint; PMID 12223541]
AR (Androgen receptor) regulates transcription of CDK5R2 [HTRIdb; PMID 20610535]
SP1 (Transcription factor Sp1) induces transcription of CDK5R2 [ExTRI, NTNU.Curated; PMID 19437621]
SP3 (Transcription factor Sp3) induces transcription of CDK5R2 [ExTRI, NTNU.Curated; PMID 19437621]
Phosphorylation at Ser8 by CDK5 [PhosphoSite, RLIMS-P; PMID 28077789]
Phosphorylation at Thr84 by CDK5 [PhosphoSite]
Phosphorylation at Ser173 by CDK5 [PhosphoSite, RLIMS-P; PMID 28077789]
Binding partners, no direction known: ACTN1 [HPRD, Lit-BM-17, SPIKE; PMID 12223541, 16713569]

Intercellular roles and location: intracellular, plasma membrane